Transport [c, m] in Saccharomyces cerevisiae S288C
Subsystem of yeast-GEM, a genome-scale metabolic model of Saccharomyces cerevisiae S288C, version 9.1.1. It holds 134 reactions and 37 genes.

1. 3-hexaprenyl-4,5-dihydroxybenzoate transport (r_1100)
   3-hexaprenyl-4,5-dihydroxybenzoic acid [cytoplasm] ⇌ 3-hexaprenyl-4,5-dihydroxybenzoic acid [mitochondrion]
   Evidence: PMID 11583838

2. ADP/ATP transporter (r_1110)
   ADP [cytoplasm] + ATP [mitochondrion] ⇌ ADP [mitochondrion] + ATP [cytoplasm]
   Genes: PET9 [YBL030C] or AAC3 [YBR085W] or AAC1 [YMR056C]
   Evidence: PMID 22672422, 7003152, 14998997

3. aspartate-glutamate transporter (r_1118)
   L-aspartate [mitochondrion] + L-glutamate [cytoplasm] → L-aspartate [cytoplasm] + L-glutamate [mitochondrion]
   Genes: AGC1 [YPR021C]
   Evidence: PMID 14622413

4. carnithine-acetylcarnithine carrier (r_1120)
   (R)-carnitine [mitochondrion] + O-acetylcarnitine [cytoplasm] → (R)-carnitine [cytoplasm] + O-acetylcarnitine [mitochondrion]
   Genes: CRC1 [YOR100C]

5. coenzyme A transport (r_1129)
   CoA [cytoplasm] → CoA [mitochondrion]
   Genes: LEU5 [YHR002W]
   Evidence: PMID 11158296

6. CTP transport (r_1130)
   CMP [mitochondrion] + CTP [cytoplasm] + H+ [cytoplasm] → CMP [cytoplasm] + CTP [mitochondrion] + H+ [mitochondrion]
   Genes: RIM2 [YBR192W]
   Evidence: PMID 16844075

7. CTP/CMP antiport (r_1131)
   CMP [mitochondrion] + CTP [cytoplasm] + 2 H+ [cytoplasm] → CMP [cytoplasm] + CTP [mitochondrion] + 2 H+ [mitochondrion]
   Genes: RIM2 [YBR192W]
   Evidence: PMID 16194150

8. D-lactate transport (r_1137)
   (R)-lactate [cytoplasm] + H+ [cytoplasm] → (R)-lactate [mitochondrion] + H+ [mitochondrion]
   Evidence: PMID 14871487

9. D-lactate/pyruvate antiport (r_1138)
   (R)-lactate [cytoplasm] + pyruvate [mitochondrion] ⇌ (R)-lactate [mitochondrion] + pyruvate [cytoplasm]
   Evidence: PMID 14871487

10. pyruvate transport (r_2034)
   H+ [cytoplasm] + pyruvate [cytoplasm] → H+ [mitochondrion] + pyruvate [mitochondrion]
   Genes: (MPC1 [YGL080W] and MPC3 [YGR243W]) or (MPC1 [YGL080W] and MPC2 [YHR162W])
   Evidence: PMID 22628558

11. fadH2 transport (r_1151)
   FADH2 [mitochondrion] → FADH2 [cytoplasm]
   Genes: FLX1 [YIL134W]
   Evidence: PMID 8631763

12. GTP/GDP translocase (r_1175)
   GDP [mitochondrion] + GTP [cytoplasm] + H+ [cytoplasm] → GDP [cytoplasm] + GTP [mitochondrion] + H+ [mitochondrion]
   Genes: GGC1 [YDL198C]
   Evidence: PMID 14998997

13. iron (II) transport (r_1179)
   iron(2+) [cytoplasm] → iron(2+) [mitochondrion]
   Genes: MRS3 [YJL133W] or MRS4 [YKR052C]
   Evidence: PMID 9660806

14. isopentenyl diphosphate transport (r_1182)
   isopentenyl diphosphate [cytoplasm] ⇌ isopentenyl diphosphate [mitochondrion]
   Evidence: PMID 11583838

15. L-glutamate transport (r_1194)
   L-glutamate [cytoplasm] → L-glutamate [mitochondrion]
   Genes: AGC1 [YPR021C]
   Evidence: PMID 14622413

16. L-lactate transport (r_1206)
   (S)-lactate [cytoplasm] ⇌ (S)-lactate [mitochondrion]
   Genes: JEN1 [YKL217W]
   Evidence: PMID 17761666

17. NAD transport (r_1229)
   NAD [cytoplasm] → NAD [mitochondrion]
   Genes: YEA6 [YEL006W] or YIA6 [YIL006W]
   Evidence: PMID 16291748, 9169870

18. NAD transport (r_1230)
   dAMP [mitochondrion] + NAD [cytoplasm] → dAMP [cytoplasm] + NAD [mitochondrion]
   Genes: YIA6 [YIL006W]
   Evidence: PMID 16291748

19. NAD transport (r_1231)
   AMP [mitochondrion] + NAD [cytoplasm] → AMP [cytoplasm] + NAD [mitochondrion]
   Genes: YIA6 [YIL006W]
   Evidence: PMID 16291748

20. NAD transport (r_1232)
   dGMP [mitochondrion] + NAD [cytoplasm] → dGMP [cytoplasm] + NAD [mitochondrion]
   Genes: YIA6 [YIL006W]
   Evidence: PMID 16291748

21. ornithine transport (r_1237)
   H+ [cytoplasm] + ornithine [mitochondrion] → H+ [mitochondrion] + ornithine [cytoplasm]
   Genes: ORT1 [YOR130C]
   Evidence: PMID 10428783

22. oxaloacetate transport (r_1239)
   H+ [cytoplasm] + oxaloacetate [cytoplasm] → H+ [mitochondrion] + oxaloacetate [mitochondrion]
   Genes: OAC1 [YKL120W]

23. oxaloacetate/sulphate antiport, mitochondrial (r_4783)
   oxaloacetate [cytoplasm] + sulphate [mitochondrion] ⇌ oxaloacetate [mitochondrion] + sulphate [cytoplasm]
   Genes: OAC1 [YKL120W]

24. malate/sulphate antiport, mitochondrial (r_4784)
   (S)-malate [cytoplasm] + sulphate [mitochondrion] ⇌ (S)-malate [mitochondrion] + sulphate [cytoplasm]
   Genes: OAC1 [YKL120W]

25. citrate transport (r_1126)
   (S)-malate [mitochondrion] + citrate [cytoplasm] ⇌ (S)-malate [cytoplasm] + citrate [mitochondrion]
   Genes: CTP1 [YBR291C]

26. malate transport (r_1226)
   (S)-malate [cytoplasm] + phosphate [mitochondrion] → (S)-malate [mitochondrion] + phosphate [cytoplasm]
   Genes: DIC1 [YLR348C]

27. oxoglutarate/malate exchange (r_2132)
   (S)-malate [cytoplasm] + 2-oxoglutarate [mitochondrion] → (S)-malate [mitochondrion] + 2-oxoglutarate [cytoplasm]
   Genes: ODC2 [YOR222W] or ODC1 [YPL134C]
   Evidence: PMID 16844075

28. 2-oxoadipate and 2-oxoglutarate transport (r_1099)
   2-oxoadipic acid [mitochondrion] + 2-oxoglutarate [cytoplasm] ⇌ 2-oxoadipic acid [cytoplasm] + 2-oxoglutarate [mitochondrion]
   Genes: ODC2 [YOR222W] or ODC1 [YPL134C]
   Evidence: PMID 16844075, 11013234

29. AKG transporter, mitochonrial (r_1112)
   2-oxoglutarate [cytoplasm] + citrate [mitochondrion] ⇌ 2-oxoglutarate [mitochondrion] + citrate [cytoplasm]
   Genes: YHM2 [YMR241W]
   Evidence: PMID 20371607

30. citrate transport (r_1127)
   citrate [cytoplasm] + phosphoenolpyruvate [mitochondrion] ⇌ citrate [mitochondrion] + phosphoenolpyruvate [cytoplasm]
   Genes: CTP1 [YBR291C]

31. citrate transport (r_1128)
   citrate [cytoplasm] + isocitrate [mitochondrion] ⇌ citrate [mitochondrion] + isocitrate [cytoplasm]
   Genes: CTP1 [YBR291C]

32. pentaprenyl diphosphate transport (r_1242)
   pentaprenyl diphosphate [cytoplasm] ⇌ pentaprenyl diphosphate [mitochondrion]
   Evidence: PMID 11583838

33. phosphate transport (r_1245)
   H+ [cytoplasm] + phosphate [cytoplasm] → H+ [mitochondrion] + phosphate [mitochondrion]
   Genes: PIC2 [YER053C] or MIR1 [YJR077C]

34. S-adenosyl-L-methionine transport (r_1256)
   S-adenosyl-L-methionine [cytoplasm] ⇌ S-adenosyl-L-methionine [mitochondrion]
   Genes: PET8 [YNL003C]
   Evidence: PMID 14609944

35. succinate transport (r_1264)
   phosphate [mitochondrion] + succinate [cytoplasm] → phosphate [cytoplasm] + succinate [mitochondrion]
   Genes: DIC1 [YLR348C]

36. succinate-fumarate transport (r_1265)
   fumarate [mitochondrion] + succinate [cytoplasm] → fumarate [cytoplasm] + succinate [mitochondrion]
   Genes: SFC1 [YJR095W]
   Evidence: PMID 9395087

37. thiamine diphosphate transport (r_1269)
   TDP [cytoplasm] → TDP [mitochondrion]
   Genes: TPC1 [YGR096W]
   Evidence: PMID 12411483

38. UTP transport (r_1275)
   FMN [mitochondrion] + H+ [cytoplasm] + UMP [mitochondrion] + UTP [cytoplasm] → FMN [cytoplasm] + H+ [mitochondrion] + UMP [cytoplasm] + UTP [mitochondrion]
   Genes: RIM2 [YBR192W]
   Evidence: PMID 16844075

39. UTP/UMP antiport (r_1276)
   2 H+ [cytoplasm] + UMP [mitochondrion] + UTP [cytoplasm] → 2 H+ [mitochondrion] + UMP [cytoplasm] + UTP [mitochondrion]
   Genes: RIM2 [YBR192W]
   Evidence: PMID 16194150

40. 2-dehydro-3-deoxy-D-arabino-heptonate7-phohsphate transport (r_1567)
   7-phospho-2-dehydro-3-deoxy-D-arabino-heptonic acid [cytoplasm] ⇌ 7-phospho-2-dehydro-3-deoxy-D-arabino-heptonic acid [mitochondrion]

41. 2-dehydropantoate transport (r_1568)
   2-dehydropantoate [cytoplasm] ⇌ 2-dehydropantoate [mitochondrion]

42. 2-isopropylmalate transport (r_1574)
   2-isopropylmalate [cytoplasm] ⇌ 2-isopropylmalate [mitochondrion]
   Genes: OAC1 [YKL120W]

43. 2-methyl-1-butanol transport (r_1576)
   2-methylbutanol [cytoplasm] ⇌ 2-methylbutanol [mitochondrion]

44. 2-methylbutanal transport (r_1579)
   2-methylbutanal [cytoplasm] ⇌ 2-methylbutanal [mitochondrion]

45. 2-methylpropanal transport (r_1583)
   isobutyraldehyde [cytoplasm] ⇌ isobutyraldehyde [mitochondrion]

46. 2-oxobutanoate transporter (r_1585)
   2-oxobutanoate [cytoplasm] ⇌ 2-oxobutanoate [mitochondrion]
   Genes: AQR1 [YNL065W] or JEN1 [YKL217W]

47. 2-phenylethanol transport (r_1591)
   2-phenylethanol [mitochondrion] ⇌ 2-phenylethanol [cytoplasm]

48. 3-carboxy-4-methyl-2-oxopentanoate transport (r_1595)
   (2S)-2-isopropyl-3-oxosuccinate [cytoplasm] ⇌ (2S)-2-isopropyl-3-oxosuccinate [mitochondrion]

49. 3-methyl-2-oxopentanoate transport (r_1596)
   (S)-3-methyl-2-oxopentanoate [cytoplasm] ⇌ (S)-3-methyl-2-oxopentanoate [mitochondrion]

50. 3-methylbutanal transport (r_1600)
   3-methylbutanal [cytoplasm] ⇌ 3-methylbutanal [mitochondrion]
   Note: MetaNetX ID curated (PR #220)

51. 3-octaprenyl-4-hydroxybenzoate transport (r_1601)
   3-hexaprenyl-4-hydroxybenzoic acid [cytoplasm] ⇌ 3-hexaprenyl-4-hydroxybenzoic acid [mitochondrion]

52. 4-aminobenzoate transport (r_1606)
   4-aminobenzoate [cytoplasm] ⇌ 4-aminobenzoate [mitochondrion]

53. 4-aminobutanal transport (r_1607)
   4-aminobutanal [cytoplasm] ⇌ 4-aminobutanal [mitochondrion]

54. 4-aminobutyrate transport (r_1608)
   gamma-aminobutyrate [cytoplasm] ⇌ gamma-aminobutyrate [mitochondrion]

55. 4-hydroxy-2-oxoglutarate transport (r_1609)
   4-hydroxy-2-oxoglutarate [cytoplasm] ⇌ 4-hydroxy-2-oxoglutarate [mitochondrion]

56. 4-hydroxybenzoate transport (r_1611)
   4-hydroxybenzoate [cytoplasm] ⇌ 4-hydroxybenzoate [mitochondrion]

57. 5-aminolevulinate transport (r_1622)
   5-aminolevulinate [cytoplasm] ⇌ 5-aminolevulinate [mitochondrion]

58. acetaldehyde transport (r_1632)
   acetaldehyde [mitochondrion] ⇌ acetaldehyde [cytoplasm]

59. adenine transport (r_1640)
   adenine [cytoplasm] ⇌ adenine [mitochondrion]

60. adenosine 3',5'-bisphosphate transport (r_1642)
   adenosine 3',5'-bismonophosphate [cytoplasm] ⇌ adenosine 3',5'-bismonophosphate [mitochondrion]
   Genes: MRX21 [YPR011C]

61. arginine transport (r_1657)
   H+ [cytoplasm] + L-arginine [cytoplasm] → H+ [mitochondrion] + L-arginine [mitochondrion]
   Genes: RTC2 [YBR147W]
   Evidence: PMID 9874237

62. asparagine transport (r_1658)
   L-asparagine [cytoplasm] → L-asparagine [mitochondrion]
   Genes: GNP1 [YDR508C]

63. CO2 transport (r_1696)
   CO2 [cytoplasm] ⇌ CO2 [mitochondrion]

64. D-erythrose 4-phosphate transport (r_1708)
   D-erythrose 4-phosphate [cytoplasm] ⇌ D-erythrose 4-phosphate [mitochondrion]

65. dhnpt transport (r_1738)
   7,8-dihydroneopterin [cytoplasm] ⇌ 7,8-dihydroneopterin [mitochondrion]

66. dihydrofolate transport (r_1743)
   dihydrofolic acid [cytoplasm] ⇌ dihydrofolic acid [mitochondrion]

67. dihydropteroate transport (r_1745)
   7,8-dihydropteroate [cytoplasm] ⇌ 7,8-dihydropteroate [mitochondrion]
   Note: MetaNetX ID curated (PR #220)

68. dihydroxyacetone phosphate transport (r_1746)
   dihydroxyacetone phosphate [mitochondrion] ⇌ dihydroxyacetone phosphate [cytoplasm]
   Evidence: PMID 22672422

69. ethanol transport, mitochondrial (r_1763)
   ethanol [cytoplasm] ⇌ ethanol [mitochondrion]

70. farnesyl diphosphate transport (r_1766)
   farnesyl diphosphate [cytoplasm] ⇌ farnesyl diphosphate [mitochondrion]

71. formate transport (r_1794)
   formate [mitochondrion] → formate [cytoplasm]

72. glycerol-3-phosphate shuttle (r_1809)
   glycerol 3-phosphate [cytoplasm] ⇌ glycerol 3-phosphate [mitochondrion]
   Evidence: PMID 22672422

73. glycine transport (r_1811)
   L-glycine [cytoplasm] ⇌ L-glycine [mitochondrion]
   Genes: YMC1 [YPR058W]

74. glycoaldehyde transport (r_1812)
   glycolaldehyde [cytoplasm] ⇌ glycolaldehyde [mitochondrion]

75. guanine transport (r_1819)
   guanine [cytoplasm] ⇌ guanine [mitochondrion]

76. guanosine transport (r_1822)
   guanosine [cytoplasm] → guanosine [mitochondrion]

77. L-histidine transport, mitochondrial (r_1837)
   L-histidine [cytoplasm] → L-histidine [mitochondrion]
   Genes: RTC2 [YBR147W]

78. hydroxymethylglutaryl-CoA transport (r_1840)
   3-hydroxy-3-methylglutaryl-CoA [cytoplasm] ⇌ 3-hydroxy-3-methylglutaryl-CoA [mitochondrion]

79. indole-3-acetaldehyde transport (r_1844)
   indol-3-ylacetaldehyde [cytoplasm] ⇌ indol-3-ylacetaldehyde [mitochondrion]

80. indole-3-acetate transport (r_1846)
   indole-3-acetate [cytoplasm] ⇌ indole-3-acetate [mitochondrion]

81. isoamyl alcohol transport (r_1864)
   isoamylol [cytoplasm] ⇌ isoamylol [mitochondrion]

82. isobutyl alcohol transport (r_1869)
   isobutanol [cytoplasm] ⇌ isobutanol [mitochondrion]

83. L-alanine transport (r_1874)
   L-alanine [mitochondrion] → L-alanine [cytoplasm]

84. L-carnitine transport (r_1882)
   (R)-carnitine [mitochondrion] → (R)-carnitine [cytoplasm]
   Genes: CRC1 [YOR100C]

85. L-erythro-4-hydroxyglutamate transport (r_1884)
   erythro-4-hydroxy-L-glutamic acid [cytoplasm] ⇌ erythro-4-hydroxy-L-glutamic acid [mitochondrion]

86. L-isoleucine transport (r_1898)
   L-isoleucine [mitochondrion] → L-isoleucine [cytoplasm]

87. L-proline transport (r_1905)
   L-proline [cytoplasm] ⇌ L-proline [mitochondrion]

88. lysine transport (r_1919)
   L-lysine [cytoplasm] → L-lysine [mitochondrion]
   Genes: RTC2 [YBR147W]

89. methionine transport (r_1935)
   L-methionine [mitochondrion] → L-methionine [cytoplasm]
   Genes: GNP1 [YDR508C]

90. NH3 transport (r_1965)
   ammonium [cytoplasm] ⇌ ammonium [mitochondrion]

91. O-acetylcarnintine transport into mitochondria (r_1976)
   O-acetylcarnitine [cytoplasm] → O-acetylcarnitine [mitochondrion]
   Genes: CRC1 [YOR100C]

92. O2 transport (r_1978)
   oxygen [cytoplasm] ⇌ oxygen [mitochondrion]

93. panthetheine 4'-phosphate transport (r_1996)
   pantetheine 4'-phosphate [cytoplasm] ⇌ pantetheine 4'-phosphate [mitochondrion]

94. phenylacetaldehyde transport (r_2003)
   phenylacetaldehyde [cytoplasm] ⇌ phenylacetaldehyde [mitochondrion]

95. phenylalanine transport (r_2004)
   L-phenylalanine [cytoplasm] → L-phenylalanine [mitochondrion]

96. protoporphyrinogen IX transport (r_2022)
   protoporphyrinogen [cytoplasm] ⇌ protoporphyrinogen [mitochondrion]

97. PRPP transport (r_2023)
   PRPP [cytoplasm] ⇌ PRPP [mitochondrion]

98. pyrophosphate transport (r_2032)
   diphosphate [cytoplasm] ⇌ diphosphate [mitochondrion]

99. quinolinate transport (r_2036)
   quinolinate [cytoplasm] ⇌ quinolinate [mitochondrion]

100. riboflavin transport (r_2039)
   riboflavin [cytoplasm] → riboflavin [mitochondrion]

101. S-adenosyl-L-homocysteine transport (r_2042)
   S-adenosyl-L-homocysteine [cytoplasm] ⇌ S-adenosyl-L-homocysteine [mitochondrion]

102. serine transport (r_2045)
   L-serine [cytoplasm] ⇌ L-serine [mitochondrion]
   Genes: GNP1 [YDR508C]

103. threonine transport (r_2072)
   L-threonine [cytoplasm] → L-threonine [mitochondrion]
   Genes: GNP1 [YDR508C]

104. tryptophan transport (r_2082)
   L-tryptophan [cytoplasm] → L-tryptophan [mitochondrion]

105. tryptophol transport (r_2085)
   tryptophol [cytoplasm] ⇌ tryptophol [mitochondrion]

106. tyrosine transport (r_2086)
   L-tyrosine [cytoplasm] → L-tyrosine [mitochondrion]

107. valine transport (r_2093)
   L-valine [cytoplasm] ⇌ L-valine [mitochondrion]

108. water diffusion (r_2096)
   H2O [cytoplasm] ⇌ H2O [mitochondrion]

109. proton leak (r_2129)
   H+ [cytoplasm] → H+ [mitochondrion]
   Evidence: PMID 22672422

110. heme a transport (r_4040)
   heme a [mitochondrion] ⇌ heme a [cytoplasm]

111. Magnesium transporter MRS2, mitochondrial (RNA-splicing protein MRS2) (r_4327)
   Mg(2+) [cytoplasm] ⇌ Mg(2+) [mitochondrion]
   Genes: MRS2 [YOR334W] or MFM1 [YPL060W]
   Note: added after new annotation (PR #142)

112. Iron-sulfur clusters transporter ATM1, mitochondrial (r_4337)
   ATP [mitochondrion] + H2O [mitochondrion] + porphyrin [mitochondrion] ⇌ ADP [mitochondrion] + H+ [mitochondrion] + phosphate [mitochondrion] + porphyrin [cytoplasm]
   Genes: ATM1 [YMR301C]
   Note: added after new annotation (PR #142)

113. N-acetyl-L-glutamate transport (r_4476)
   N-acetyl-L-glutamate [cytoplasm] ⇌ N-acetyl-L-glutamate [mitochondrion]
   Note: added after the Biolog update (PR #149); N-acetyl-L-glutamate_N Source

114. nicotinate transport (r_4605)
   H+ [cytoplasm] + nicotinate [cytoplasm] ⇌ H+ [mitochondrion] + nicotinate [mitochondrion]
   Note: added after Gapfilling (PR #185); seed:rxn12806; unknown transporter

115. propionyl-CoA transport (r_4608)
   ATP [cytoplasm] + H2O [cytoplasm] + propionyl-CoA [cytoplasm] → ADP [mitochondrion] + H+ [mitochondrion] + phosphate [mitochondrion] + propionyl-CoA [mitochondrion]
   Note: added after Gapfilling (PR #185); unknown transporter

116. oleate transport (r_4613)
   oleate [cytoplasm] ⇌ oleate [mitochondrion]
   Note: added after Gapfilling (PR #185); rhea:33655; unknown transporter

117. L-glutamine transport (r_4615)
   L-glutamine [cytoplasm] ⇌ L-glutamine [mitochondrion]
   Note: added after Gapfilling (PR #185); seed:rxn08625; unknown transporter

118. O-acetyl-L-serine transport (r_4621)
   O-acetyl-L-serine [cytoplasm] ⇌ O-acetyl-L-serine [mitochondrion]
   Note: added after Gapfilling (PR #185); rhea:29659;unknown transporter

119. hydrogen sulfide transport (r_4622)
   hydrogen sulfide [cytoplasm] ⇌ hydrogen sulfide [mitochondrion]
   Note: added after Gapfilling (PR #185); seed:rxn08689; unknown transporter

120. L-cysteinylglycine transport (r_4623)
   H+ [cytoplasm] + L-cysteinylglycine [cytoplasm] ⇌ H+ [mitochondrion] + L-cysteinylglycine [mitochondrion]
   Note: added after Gapfilling (PR #185); seed:rxn05529; unknown transporter

121. thiosulfate transport (r_4625)
   thiosulfate [cytoplasm] ⇌ thiosulfate [mitochondrion]
   Note: added after Gapfilling (PR #185); rhea:32807; unknown transporter

122. sulphite transport (r_4626)
   sulphite [cytoplasm] ⇌ sulphite [mitochondrion]
   Note: added after Gapfilling (PR #185); seed:rxn09260; unknown transporter

123. ethyl hexanoate transport, mitochondrial (r_4634)
   ethyl hexanoate [mitochondrion] ⇌ ethyl hexanoate [cytoplasm]
   Note: added for FA ester pathways (PR #190)

124. ethyl octanoate transport, mitochondrial (r_4635)
   ethyl octanoate [mitochondrion] ⇌ ethyl octanoate [cytoplasm]
   Note: added for FA ester pathways (PR #190)

125. ethyl butanoate transport, mitochondrial (r_4636)
   ethyl butanoate [mitochondrion] ⇌ ethyl butanoate [cytoplasm]
   Note: added for FA ester pathways (PR #190)

126. hexyl acetate transport, mitochondrial (r_4637)
   hexyl acetate [mitochondrion] → hexyl acetate [cytoplasm]
   Note: added for FA ester pathways (PR #190)

127. ethyl decanoate transport, mitochondrial (r_4638)
   ethyl decanoate [mitochondrion] → ethyl decanoate [cytoplasm]
   Note: added for FA ester pathways (PR #190)

128. ethyl acetate transport, mitochondrial (r_4650)
   ethyl acetate [mitochondrion] → ethyl acetate [cytoplasm]
   Note: added for FA ester pathways (PR #190)

129. 1-propyl alcohol transport, mitochondrial (r_4655)
   propanol [mitochondrion] ⇌ propanol [cytoplasm]
   Note: added for FA ester pathways (PR #190)

130. methionol transport, mitochondrial (r_4664)
   methionol [mitochondrion] ⇌ methionol [cytoplasm]
   Note: added for FA ester pathways (PR #190)

131. tyrosol transport, mitochondrial (r_4673)
   tyrosol [mitochondrion] ⇌ tyrosol [cytoplasm]
   Note: added for FA ester pathways (PR #190)

132. ethyl propionate transport, mitochondrial (r_4697)
   ethyl propionate [mitochondrion] ⇌ ethyl propionate [cytoplasm]
   Note: added for FA ester pathways (PR #190)

133. polyphosphate transport, c-m (r_4745)
   H+ [cytoplasm] + polyphosphate [cytoplasm] ⇌ H+ [mitochondrion] + polyphosphate [mitochondrion]
   Note: Volatile esters and polyphosphate curation (PR #337)

134. acetate transport (r_4785)
   acetate [mitochondrion] → acetate [cytoplasm]
   Note: Set LB to -1000 to allow acetate import when simulating acetate stress

Genes: ODC2, ODC1, PET9, AAC3, AAC1, YHM2, AGC1, CRC1, CTP1, LEU5, RIM2, FLX1, GGC1, MRS3, MRS4, JEN1, DIC1, YEA6, YIA6, ORT1, OAC1, PIC2, MIR1, PET8, SFC1, TPC1, AQR1, MRX21, RTC2, GNP1, YMC1, MPC1, MPC3, MPC2, MRS2, MFM1, ATM1